Relations of Homo sapiens HENMT1 in Comparative Toxicogenomics Database, through Pathway Commons
Pathway Commons computed the links between genes from records about chemicals. Many just mean that two genes share a chemical or a treatment in the cited papers.

HENMT1 has its expression controlled by INS [PMID 28628672]; NOG [PMID 27188386].
HENMT1 has its state changed by ABCC1 [PMID 12018890, 23052202, 26598702]; AQP9 [PMID 15336539, 16968895, 19100828, 23563754, 25953102, 26598702]; CSF3 [PMID 22940758, 26598702]; SLC2A1 [PMID 17064664, 26598702].
HENMT1 is affected by 3-isobutyl-1-methyl-7H-xanthine [PMID 28628672]; Arsenic [PMID 25304211]; Arsenic Trioxide [PMID 26598702]; N(alpha)-methyl-L-tryptophan [PMID 31054353]; all-trans-retinoic acid [PMID 33167477]; avobenzone [PMID 31016361]; benzo[a]pyrene [PMID 27901495]; bisphenol F [PMID 28628672]; butanal [PMID 26079696]; cisplatin [PMID 27392435]; dexamethasone [PMID 28628672]; diazinon [PMID 22964155]; dorsomorphin [PMID 27188386]; entinostat [PMID 26272509, 27188386]; hydralazine [PMID 17183730]; indometacin [PMID 28628672]; methylmercury chloride [PMID 23179753, 27188386]; sunitinib [PMID 31533062]; thimerosal [PMID 27188386]; valproic acid [PMID 17183730, 23179753, 25979313, 27188386, 28001369, 29154799].